PAPPA: pathway-derived functional interactions
Reactome functional interaction network. Organism: Homo sapiens.

PAPPA acts on [catalysis] IGF1, IGF2, IGFALS, IGFBP4, IGFBP5.